Paip1 (MGI:MGI:2384993)
GO-CAM causal activity model. Organism: Mus musculus.

Annotated activities:
- Paip1 has protein binding; input Rabl2; occurs in testis [physical interaction: PMID 23055941]